Caption: Terpene production in plants. a Examples of some medically important terpenes produced by plants. The names and class of the products are given in black and red, respectively, with the medical applications in blue. b Overview of the two terpene biosynthetic pathways in plant cells. Key biochemical intermediates are named in black, with important enzymes described in the main text named in red. The various classes of end products are named in blue. The MVA pathway is localised to the cytosol and associated endomembranes and is responsible for the production of sesquiterpenes and triterpenes. The MEP pathway is localised to the plastid and synthesises monoterpenes, diterpenes, sesterterpenes and carotenoids (tetraterpenes). CoA Coenzyme A; HMG 3-hydroxy, 3-methylglutaryl; MVA mevalonate; IPP isopentenyl diphosphate; DMAPP dimethylallyl diphosphate; FPP farnesyl diphosphate; DOXP 1-deoxy-d-xylulose 5-phosphate; GPP geranyl diphosphate; GFPP geranylfarnesyl diphosphate; GGPP geranylgeranyl diphosphate, HMGR HMG-CoA reductase; FPS FPP synthase; SQS Squalene synthase; DXS 1-deoxy-d-xylulose 5-phosphate synthase; GPS geranyl-diphosphate synthase; GFPS geranylfarnesyl-diphosphate synthase; GGPS geranylgeranyl-diphosphate synthase, PSY phytoene synthase
Paper: Engineering terpenoid production through transient expression in Nicotiana benthamiana. James Reed, et al. Plant Cell Rep. 2018;37(10):1431-1441. PMC6153650, F2
Pathway figure: Terpene production in plants
